Data on one enzyme class from the literature (BRENDA) (part 3 of 9)
Reaction: Transfers a segment of a (1->4)-alpha-D-glucan chain to a primary hydroxy group in a similar glucan chain

Substrates and products (continued):
- amylose -> amylose containing alpha-1,6-glucosidic linkages (potato amylose); Oryza sativa [Mizuno 2001]
- amylose -> amylose containing alpha-1,6-glucosidic linkages (potato type III amylose); Rhodothermus marinus [Roussel 2012]
- amylose -> amylose containing alpha-1,6-glucosidic linkages (product: characterization of products, smallest chains transferred contain 5-7 glucose units); Escherichia coli [Boyer 1977]
- amylose -> amylose containing alpha-1,6-glucosidic linkages (the C-terminal regions of isoenzyme PvSBE1 and PvSBE2 have different roles in branching enzyme activity. The C-terminal region of PvSBE1 confers specificity to amylose while that of PvSBE2 confers specificity to the transfer of short chains); Phaseolus vulgaris [Ito 2004]
- amylose -> amylose containing alpha-1,6-glucosidic linkages (the enzyme acts on native and synthetic amyloses to give products resembling amylopectin in terms of average unit chain length, degree of beta-amylolysis and iodine stain. The profiles of the unit chains of theses synthetic products are, however, different from that of native amylopectin); Solanum tuberosum [Borovsky 1975b]
- amylose -> amylose containing alpha-1,6-glucosidic linkages (the enzyme shows limited activity for substrates containing only alpha-1,4 linkages such as amylose); Pyrococcus horikoshii, Pyrococcus horikoshii OT-3 [Park 2019]
- amylose -> amylose containing alpha-1,6-glucosidic linkages (the wild-type enzyme transfers mainly chains with a degree of polymerization of 8-14, the mutant enzyme DELTA1-112 transfers a greater proportion of chains with higher degree of polymerization, 15-20. Mutant DELTA1-63 and mutant DELTA1-83 have an intermediate pattern of transferred chains, 10-20. A progressive shortening of the N-terminus leads to a gradual increase in the length of the transferred chains); Escherichia coli [Devillers 2003]
- amylose -> amylose containing alpha-1,6-glucosidic linkages (wild-type enzyme and mutant enzyme Y300F both preferentially transfer chains between DP5 and DP16, with a chain of DP11 being transferred at the highest frequency); Escherichia coli [Mikkelsen 2001]
- amylose -> branched polyglucan (using linear amylose synthesized in a tandem reaction by potato phosphorylase); Deinococcus geothermalis [Van Der Vlist 2008]
- beta-cyclodextrin -> ? (22.82% activity compared to amylose); Paenibacillus sp. SSG-1 [Xu 2016]
- corn starch -> corn starch containing alpha-1,6-glucosidic linkages; Parageobacillus thermoglucosidasius, Parageobacillus thermoglucosidasius STB02, Pyrococcus horikoshii, Caldicellulosiruptor bescii, Caldicellulosiruptor bescii ATCC BAA-1888, Pyrococcus horikoshii OT-3, Vibrio vulnificus [Li 2016, Park 2019, Li 2019]
- corn starch -> corn starch containing alpha-1,6-glucosidic linkages (32.16% activity compared to amylose); Paenibacillus sp. SSG-1 [Xu 2016]
- Glycogen -> ? (37.06% activity compared to amylose); Paenibacillus sp. SSG-1 [Xu 2016]
- Glycogen -> ? (from E. coli and rabbit liver, little activity); Escherichia coli [Boyer 1977]
- high-amylose corn starch -> high-amylose corn starch containing alpha-1,6-glucosidic linkages; Pyrococcus horikoshii, Caldicellulosiruptor bescii, Caldicellulosiruptor bescii ATCC BAA-1888, Pyrococcus horikoshii OT-3 [Park 2019]
- loop 220-245, named as catalytic loop, acts as a lid retaining the intermediate reaction product for subsequent transfer to a new a-1,6 position. The active site comprises two acidic catalytic residues, Glu183 and Asp354, the polarizer His10, aromatic gate-keepers Trp28, Trp270, Trp407, and Trp416 and the residue Tyr233; products: (not stated); Thermococcus kodakarensis [Santos 2011]
- Maltohexaose -> ? (dinitrosalicylate method, assay at pH 6.0, 70°C); Rhodothermus marinus [Yoon 2008]
- maltopentaose -> ? (dinitrosalicylate method, assay at pH 6.0, 70°C); Rhodothermus marinus [Yoon 2008]
- pea starch -> ?; Solanum tuberosum [Praznik 1992]
- pea starch -> pea starch containing alpha-1,6-glucosidic linkages (28.55% activity compared to amylose); Paenibacillus sp. SSG-1 [Xu 2016]
- phosphorylated alpha-1,4-glucan -> ? (33P-labeled phosphorylated and 3H-end-labeled nonphosphorylated; product: formation of dual-labeled phosphorylated branched polysaccharides with an average degree of polymerization of 80 to 85); Solanum tuberosum [Vikso-Nielsen 1998]
- potato amylopectin type III -> potato amylopectin type III containing alpha-1,6-glucosidic linkages; Parageobacillus thermoglucosidasius, Parageobacillus thermoglucosidasius STB02 [Liu 2017a, Liu 2017b]
- potato amylopectin type III -> potato amylopectin type III containing alpha-1,6-glucosidic linkages (100% activity); Rhodothermus marinus, Rhodothermus marinus STB05 [Wang 2019]
- potato amylose -> potato amylose containing alpha-1,6-glucosidic linkages (65.4% activity compared to potato amylopectin type III); Rhodothermus marinus, Rhodothermus marinus STB05 [Wang 2019]
- potato amylose type III -> potato amylose type III containing alpha-1,6-glucosidic linkages; Parageobacillus thermoglucosidasius, Parageobacillus thermoglucosidasius STB02 [Liu 2017a, Liu 2017b]
- potato starch -> potato starch containing alpha-1,6-glucosidic linkages; Parageobacillus thermoglucosidasius, Parageobacillus thermoglucosidasius STB02 [Liu 2017b]
- Pullulan -> ? (11.21% activity compared to amylose); Paenibacillus sp. SSG-1 [Xu 2016]
- Pullulan -> ? (dinitrosalicylate method, assay at pH 6.0, 70°C); Rhodothermus marinus [Yoon 2008]
- soluble starch -> soluble starch containing alpha-1,6-glucosidic linkages; Parageobacillus thermoglucosidasius, Parageobacillus thermoglucosidasius STB02 [Ban 2018]
- soluble starch -> soluble starch containing alpha-1,6-glucosidic linkages (47.3% activity compared to potato amylopectin type III); Rhodothermus marinus, Rhodothermus marinus STB05 [Wang 2019]
- soluble starch -> soluble starch containing alpha-1,6-glucosidic linkages (82.4% activity compared to amylose); Paenibacillus sp. SSG-1 [Xu 2016]
- starch -> ? (assay at pH 5.0, 37°C); Streptococcus mutans [Kim 2008]
- starch -> starch containing alpha-1,6-glucosidic linkages; Mycobacterium tuberculosis, Mycobacterium tuberculosis H37Rv [Pal 2010]
- starch structure in the two accessions, overview; products: (not stated); Triticum monococcum [Wang 2015]
- tapioca starch -> tapioca starch containing alpha-1,6-glucosidic linkages (46.5% activity compared to potato amylopectin type III); Rhodothermus marinus, Rhodothermus marinus STB05 [Wang 2019]
- waxy corn starch -> waxy corn starch containing alpha-1,6-glucosidic linkages (74.7% activity compared to potato amylopectin type III); Rhodothermus marinus, Rhodothermus marinus STB05 [Wang 2019]
- waxy maize starch -> ?; Solanum tuberosum [Praznik 1992]
- wheat starch -> wheat starch containing alpha-1,6-glucosidic linkages (30.56% activity compared to amylose); Paenibacillus sp. SSG-1 [Xu 2016]

Metals and ions:
- 1 mM Mn2+, Mg2+ and Ca2+ have no effect on enzyme activity; Geobacillus mahadia [Mohtar 2016]
- addition of Li+, Na+ or K+ has almost no effect on enzyme activity; Rhodothermus marinus [Wang 2019]
- not influenced by 1 mM Mg2+; Paenibacillus sp. SSG-1 [Xu 2016]
- Ba2+ (about 2.5% decreased enzyme activity, 5 mM); Rhodothermus marinus [Yoon 2008]
- Ba2+ (the wild type enzyme shows 100% activity at 1 mM. The C-terminally truncated enzyme shows about 102% activity at 1 mM); Parageobacillus thermoglucosidasius [Ban 2020a]
- Ca2+ (130.68% activity at 1 mM); Paenibacillus sp. SSG-1 [Xu 2016]
- Ca2+ (Ca2+ does not promote the activity of purified enzyme, but may be required for its activity); Rhodothermus marinus [Wang 2019]
- Ca2+ (about 3.6% decreased enzyme activity, 5 mM); Rhodothermus marinus [Yoon 2008]
- Ca2+ (the C-terminally truncated enzyme shows about 105% activity at 1 mM); Parageobacillus thermoglucosidasius [Ban 2020a]
- Ca2+ (the cation has no effect on the activity. The reaction mixture is incubated in the presence of 10 mM of the cation for 30 min); Mycobacterium tuberculosis [Garg 2007]
- Co2+ (upregulates GBE1 gene transcription); Mus musculus [Zhao 2004]
- Cu2+ (about 16.4% decreased enzyme activity, 5 mM); Rhodothermus marinus [Yoon 2008]
- Cu2+ (maximum inhibition is observed, where about 40% of the activity is retained. The reaction mixture is incubated in the presence of 10 mM of the cation for 30 min); Mycobacterium tuberculosis [Garg 2007]
- dithiothreitol (116.92% activity at 1 mM); Paenibacillus sp. SSG-1 [Xu 2016]
- EDTA (115.43 activity at 1 mM); Paenibacillus sp. SSG-1 [Xu 2016]
- Fe2+ (117.2% activity at 1 mM); Paenibacillus sp. SSG-1 [Xu 2016]
- Fe2+ (about 58.3% decreased enzyme activity, 5 mM); Rhodothermus marinus [Yoon 2008]
- K+ (129.79% activity at 1 mM); Paenibacillus sp. SSG-1 [Xu 2016]
- K+ (K+ increases branching activity of the enzyme when concentration is less than 0.5 mM (127.9% activity at 0.5 mM). In the presence of glycerol, K+ significantly enhances the thermostability and maintains the structures of the enzyme. K+ with 10% (v/v) glycerol increases branching activity of the enzyme by 31.7%); Parageobacillus thermoglucosidasius [Ban 2017]
- K+ (the wild type enzyme shows about 128% activity at 1 mM. The C-terminally truncated enzyme shows about 103% activity at 1 mM); Parageobacillus thermoglucosidasius [Ban 2020a]
- Li+; Rhodothermus marinus [Yoon 2008]
- Li+ (121.74% activity at 1 mM); Paenibacillus sp. SSG-1 [Xu 2016]
- Mg2+ (15% increased enzyme activity, 5 mM); Rhodothermus marinus [Yoon 2008]
- Mg2+ (required); Oryza sativa [Nakamura 2014]
- Mg2+ (the cation has no effect on the activity. The reaction mixture is incubated in the presence of 10 mM of the cation for 30 min); Mycobacterium tuberculosis [Garg 2007]
- Mg2+ (the wild type and C-terminally truncated enzyme show 100% activity at 1 mM); Parageobacillus thermoglucosidasius [Ban 2020a]
- Mg2+ required; Triticum monococcum [Wang 2015]
- Mn2+ (about 53.5% decreased enzyme activity, 5 mM); Rhodothermus marinus [Yoon 2008]
- Na+ (132.47% activity at 1 mM); Paenibacillus sp. SSG-1 [Xu 2016]
- Na+ (Na+ increases branching activity of the enzyme when concentration is less than 1.0 mM (114.4% activity at 1.0 mM). In the presence of glycerol, Na+ significantly enhances the thermostability and maintains the structures of the enzyme); Parageobacillus thermoglucosidasius [Ban 2017]
- Na+ (the wild type enzyme shows about 118% activity at 1 mM. The C-terminally truncated enzyme shows about 106% activity at 1 mM); Parageobacillus thermoglucosidasius [Ban 2020a]
- Ni2+ (upregulates the GBE1 gene both in vitro and in vivo); Homo sapiens [Zhao 2004]
- Ni2+ (upregulates the GBE1 gene both in vitro and in vivo, in PW cell line, liver, lung, kidney and spleen. Ni2+ mimics hypoxia, GBE1 is upregulated by hypoxia); Mus musculus [Zhao 2004]
- SDS (108.94% activity at 1 mM); Paenibacillus sp. SSG-1 [Xu 2016]
- Zn2+ (about 61.8% decreased enzyme activity, 5 mM); Rhodothermus marinus [Yoon 2008]
- Zn2+ (about 70% activity retained. The reaction mixture is incubated in the presence of 10 mM of the cation for 30 min); Mycobacterium tuberculosis [Garg 2007]

Activators (+):
- peak of activities at the 28th day post anthesis, higher activity in the cultivar with a high starch content; Triticum aestivum [Dai 2010]
- (NH4)2SO4 (10 mM, activates); Triticum aestivum [Morell 1997]
- 3-hydroxy-2-oxopropyl dihydrogen phosphate (10 mM, activates); Triticum aestivum [Morell 1997]
- 3-phosphoglycerate (10 mM, activates); Triticum aestivum [Morell 1997]
- acetate (activation); Oryctolagus cuniculus [Illingworth Brown 1966]
- ADP (10 mM, activates); Triticum aestivum [Morell 1997]
- ADPglucose (10 mM, activates); Triticum aestivum [Morell 1997]
- AMP (10 mM, activates); Triticum aestivum [Morell 1997]
- ATP (10 mM, activates); Triticum aestivum [Morell 1997]
- Borate (activation); Oryctolagus cuniculus [Illingworth Brown 1966]
- citrate (0.15 M sodium citrate, 2fold stimulation); Oryctolagus cuniculus [Gibson 1971]
- citrate (0.3 M, more than 3fold stimulation of activity of isoenzyme SBE2, no effect on activity of isoenzyme SBE1); Phaseolus vulgaris [Hamada 2001]
- citrate (3.3fold activation at 0.3 M, enzyme form KBE1 and KBE2); Phaseolus vulgaris [Nozaki 2001]
- citrate (activation); Oryctolagus cuniculus, Phaseolus vulgaris [Illingworth Brown 1966, Nozaki 2001]
- citrate (in the presence of 0.1 M citrate, the activity of the active enzyme increases); Phaseolus vulgaris [Hamada 2007]
- Cl- (activation); Oryctolagus cuniculus [Illingworth Brown 1966]
- diphosphate (10 mM, activates); Triticum aestivum [Morell 1997]
- dithiothreitol (addition of dithiothreitol results in an increase in the branching enzyme activity up to 2.4fold at concentrations greater than 1 mM. This activation is not observed if idoacetamide is simultaneously present.); Anaerobranca gottschalkii [Thiemann 2006]
- dithiothreitol (dilution of purified enzyme with a glycine buffer, pH 8.5, containing 1.0 mM DTT, and 0.04% w/v polyvinyl alcohol 50000, produces a striking and significant increase in enzyme activity when diluted 1:2 to 1:10); Solanum tuberosum [Mukerjea 2013]
- fructose 1,6-diphosphate (10 mM, activates); Triticum aestivum [Morell 1997]
- fructose 6-phosphate (10 mM, activates); Triticum aestivum [Morell 1997]
- glucose 1-phosphate (10 mM, activates); Triticum aestivum [Morell 1997]
- glucose 6-phosphate (10 mM, activates); Triticum aestivum [Morell 1997]
- glycerol (103.9% activity at 10% (v/v)); Parageobacillus thermoglucosidasius [Ban 2017]
- NaCl (concentration of 0.5 - 1 M NaCl); Rhodothermus marinus [Yoon 2008]
- NADP+ (10 mM, activates); Triticum aestivum [Morell 1997]
- phosphate (activates); Oryctolagus cuniculus, Triticum aestivum, Solanum tuberosum [Illingworth Brown 1966, Morell 1997, Rydberg 2001]
- phosphoenolpyruvate (10 mM, activates); Triticum aestivum [Morell 1997]
- polyvinyl alcohol (dilution of purified enzyme with a glycine buffer, pH 8.5, containing 1.0 mM DTT, and 0.04% w/v polyvinyl alcohol 50000, produces a striking and significant increase in enzyme activity when diluted 1:2 to 1:10); Solanum tuberosum [Mukerjea 2013]
- potassium alpha-D-glucose 1-phosphate (0.05 M, 2fold stimulation); Oryctolagus cuniculus [Gibson 1971]
- potassium alpha-D-glucose 1-phosphate (activation); Oryctolagus cuniculus [Illingworth Brown 1966]
- ribose 5-phosphate (10 mM, activates); Triticum aestivum [Morell 1997]
- RuBP (10 mM, activates); Triticum aestivum [Morell 1997]
- SO42- (activation); Oryctolagus cuniculus [Illingworth Brown 1966]
- starch synthase I (interaction between starch synthase I (SSI) and branching enzyme (BE) is established by stimulation of SSI activity with BE and by activation of the BE activity by SSI); Oryza sativa [Nakamura 2014]

Inhibitors (-):
- not inhibitory: ADP, ADP glucose, tunicamycin, castenospermine, nojirimycin, or acarbose; Mycobacterium tuberculosis [Pal 2010]
- small molecule inhibitor identification, high throughput virtual screening and molecular docking; Mycobacterium tuberculosis [Dkhar 2015]
- (2R)-2-[(4-methoxyphenyl)methyl]-3,3-dimethylpiperidin-4-one (40.5% inhibition at 2 mM); Mycobacterium tuberculosis [Dkhar 2015]
- (3R)-N-[(2S)-1-hydroxypropan-2-yl]-5-oxo-1-(propan-2-yl)pyrrolidine-3-carboxamide; Mycobacterium tuberculosis [Dkhar 2015]
- (3S,5S)-5-[hydroxy(methoxy)methyl]pyrrolidin-3-ol (35.2% inhibition at 3 mM); Mycobacterium tuberculosis [Dkhar 2015]
- (4R)-4-(azepan-1-yl)-1-[(1H-benzimidazol-2-yl)methyl]piperidin-3-ol; Mycobacterium tuberculosis [Dkhar 2015]
- 1'-(propan-2-yl)-3,3a,5,6,7,7a-hexahydrospiro[imidazo[4,5-c]pyridine-4,4'-piperidine]; Mycobacterium tuberculosis [Dkhar 2015]
- 1'H-spiro[piperidine-4,2'-quinazolin]-4'(3'H)-one (37.5% inhibition at 1 mM); Mycobacterium tuberculosis [Dkhar 2015]
- 1-(1H-benzimidazol-2-yl)ethan-1-amine (36.5% inhibition at 3 mM); Mycobacterium tuberculosis [Dkhar 2015]
- 1-(1H-benzimidazol-6-yl)-2-methylpropan-2-amine (36.5% inhibition at 2 mM); Mycobacterium tuberculosis [Dkhar 2015]
- 1-(2,4-dihydroxyquinolin-3-yl)ethan-1-one; Mycobacterium tuberculosis [Dkhar 2015]
- 1-(3-methoxyphenyl)-2-[[(pyridin-3-yl)methyl]amino]ethan-1-ol; Mycobacterium tuberculosis [Dkhar 2015]
- 1-(4,5-dimethyl-1H-benzimidazol-2-yl)methanamine; Mycobacterium tuberculosis [Dkhar 2015]
- 1-(5-methyl-1H-benzimidazol-2-yl)ethan-1-amine; Mycobacterium tuberculosis [Dkhar 2015]
- 1-acetyl-2-hydroxy-4-methyl-2,5-dihydro-1H-pyrrole-3-carbonitrile; Mycobacterium tuberculosis [Dkhar 2015]
- 1-benzyl-5-oxopyrrolidine-3-carboxylic acid (37.6% inhibition at 2 mM); Mycobacterium tuberculosis [Dkhar 2015]
- 1H-benzimidazol-2-amine (34.8% inhibition at 3 mM); Mycobacterium tuberculosis [Dkhar 2015]
- 2-(5-methyl-1H-benzimidazol-2-yl)ethan-1-amine; Mycobacterium tuberculosis [Dkhar 2015]
- 2-([[5-hydroxy-4-(hydroxymethyl)-6-methylpyridin-3-yl]methyl]sulfanyl)pyrimidin-4(1H)-one; Mycobacterium tuberculosis [Dkhar 2015]
- 2-mercaptoethanol (29.65% residual activity at 1 mM); Paenibacillus sp. SSG-1 [Xu 2016]
- 2-oxopiperidine-3-carbohydrazide; Mycobacterium tuberculosis [Dkhar 2015]
- 3-chloro-4-[4-[(pyridin-3-yl)methyl]piperazin-1-yl]aniline; Mycobacterium tuberculosis [Dkhar 2015]
- 4,6-dihydroxy-5-nitropyridine-3-carboxylic acid; Mycobacterium tuberculosis [Dkhar 2015]
- 5-(piperazin-1-yl)[1,2]thiazolo[2,3-c]pyrimidin-8-ium (34.2% inhibition at 3 mM); Mycobacterium tuberculosis [Dkhar 2015]
- 5-oxo-1-(propan-2-yl)pyrrolidine-3-carboxylic acid (40.2% inhibition at 3 mM); Mycobacterium tuberculosis [Dkhar 2015]
- Al3+ (the wild type enzyme shows bout 75% residual activity at 10 mM. The C-terminally truncated enzyme shows about 95% residual activity at 10 mM); Parageobacillus thermoglucosidasius [Ban 2020a]
- Ba2+ (1 mM slightly reduces the enzyme activity (by approximately 10%)); Rhodothermus marinus [Wang 2019]
- Ba2+ (84.11% residual activity at 1 mM); Paenibacillus sp. SSG-1 [Xu 2016]
- Ca2+ (1 mM slightly reduces the enzyme activity (by approximately 10%)); Rhodothermus marinus [Wang 2019]
- Ca2+ (enzyme activity is lowered to 73% at 5 mM Ca2+); Geobacillus mahadia [Mohtar 2016]
- Ca2+ (the additon of 2.5 mM of Ca2+ slightly inhibits the enzyme); Anaerobranca gottschalkii [Thiemann 2006]
- Ca2+ (the wild type enzyme shows about 90% residual activity at 10 mM. The C-terminally truncated enzyme shows about 97% residual activity at 10 mM); Parageobacillus thermoglucosidasius [Ban 2020a]
- CaCl2 (0.06 M, 14% inhibition); Oryctolagus cuniculus [Illingworth Brown 1966]
- CaCl2 (10 mM, 50% inhibition. 100 mM, complete inactivation); Phaseolus vulgaris [Nozaki 2001]
- citrate; Zea mays [Baba 1982]
- Co2+ (42.7% residual activity at 1 mM); Paenibacillus sp. SSG-1 [Xu 2016]
- Co2+ (the additon of 2.5 mM of Co2+ slightly inhibits the enzyme); Anaerobranca gottschalkii [Thiemann 2006]
- Co2+ (the wild type enzyme shows complete inhibition at 3 mM. The C-terminally truncated enzyme shows about 28% residual activity at 10 mM); Parageobacillus thermoglucosidasius [Ban 2020a]
- Cr2+ (the wild type enzyme shows about 75% residual activity at 10 mM. The C-terminally truncated enzyme shows about 94% residual activity at 10 mM); Parageobacillus thermoglucosidasius [Ban 2020a]
- Cu2+ (0.25% residual activity at 1 mM); Paenibacillus sp. SSG-1 [Xu 2016]
- Cu2+ (36.54% inhibition at 1 mM); Rhodothermus marinus [Wang 2019]
- Cu2+ (the enzyme has about 25% residual activity at 5 mM); Geobacillus mahadia [Mohtar 2016]
- Cu2+ (the wild type enzyme shows about 10% residual activity at 10 mM. The C-terminally truncated enzyme shows about 51% residual activity at 10 mM); Parageobacillus thermoglucosidasius [Ban 2020a]
- CuSO4 (1 mM, complete inactivation); Phaseolus vulgaris [Nozaki 2001]
- DMSO (about 22.9% decreased enzyme activity, 10%); Rhodothermus marinus [Yoon 2008]
- EDTA (about 44.2% decreased enzyme activity, 5 mM); Rhodothermus marinus [Yoon 2008]
- EDTA (enzymatic activity is abolished in the presence of EDTA); Anaerobranca gottschalkii [Thiemann 2006]
- EDTA (the enzyme retains 73.39%, 39.01%, 19.06%, 7.64%, and 3.30% of its activity in the presence of 1, 2, 4, 8, and 10 mM EDTA, respectively); Rhodothermus marinus [Wang 2019]
- ethanol (about 57.2% decreased enzyme activity, 10%); Rhodothermus marinus [Yoon 2008]
- ethyl 4,6-dihydroxypyridine-3-carboxylate; Mycobacterium tuberculosis [Dkhar 2015]
- Fe2+ (5 mM Fe2+ inhibits the enzyme by 60%); Geobacillus mahadia [Mohtar 2016]
- Fe2+ (the wild type enzyme shows about 85% residual activity at 10 mM. The C-terminally truncated enzyme shows about 97% residual activity at 10 mM); Parageobacillus thermoglucosidasius [Ban 2020a]
- Fe3+ (17.33% inhibition at 1 mM); Rhodothermus marinus [Wang 2019]
- Fe3+ (enzymatic activity is abolished in the presence of Fe3+); Anaerobranca gottschalkii [Thiemann 2006]
- Fe3+ (the wild type enzyme shows about 78% residual activity at 10 mM. The C-terminally truncated enzyme shows about 95% residual activity at 10 mM); Parageobacillus thermoglucosidasius [Ban 2020a]
- glycerol (high concentration of glycerol decreases the branching activity of the enzyme (97.9% residual activity at 30% (v/v)); Parageobacillus thermoglucosidasius [Ban 2017]
- GSSG; Solanum tuberosum [Praznik 1992]
- HgCl2; Zea mays, Solanum tuberosum [Baba 1982, Drummond 1972]
- HgCl2 (1 mM, complete inactivation); Phaseolus vulgaris [Nozaki 2001]
- Iodine; Bacillus subtilis [Lee 2008a]
- isoniazid (32.5% inhibition at 1 mM); Mycobacterium tuberculosis [Dkhar 2015]
- maltoheptaose (40% inhibition at 15 mM); Oryctolagus cuniculus [Gibson 1971]
- maltohexaose; Oryctolagus cuniculus [Gibson 1971]
- maltononaose; Oryctolagus cuniculus [Gibson 1971]
- maltooctaose; Oryctolagus cuniculus [Gibson 1971]
- methanol (about 45.2% decreased enzyme activity, 10%); Rhodothermus marinus [Yoon 2008]
- methyl (6S)-5-methyl-4,5,6,7-tetrahydro-1H-imidazo[4,5-c]pyridine-6-carboxylate; Mycobacterium tuberculosis [Dkhar 2015]
- Mg2+ (1 mM slightly reduces the enzyme activity (by approximately 10%)); Rhodothermus marinus [Wang 2019]
- Mg2+ (the additon of 2.5 mM of Mg2+ slightly inhibits the enzyme); Anaerobranca gottschalkii [Thiemann 2006]
- MgCl2 (0.08 M, 41% inhibition); Oryctolagus cuniculus [Illingworth Brown 1966]
- MgCl2 (1 mM, complete inactivation); Phaseolus vulgaris [Nozaki 2001]
- Mn2+ (80.46% residual activity at 1 mM); Paenibacillus sp. SSG-1 [Xu 2016]
- Mn2+ (enzyme activity is lowered to 86% at 5 mM Ca2+); Geobacillus mahadia [Mohtar 2016]
- Mn2+ (the additon of 2.5 mM of Mn2+ slightly inhibits the enzyme); Anaerobranca gottschalkii [Thiemann 2006]
- Mn2+ (the wild type enzyme shows about 35% residual activity at 10 mM. The C-terminally truncated enzyme shows about 69% residual activity at 10 mM); Parageobacillus thermoglucosidasius [Ban 2020a]
- MnCl2; Oryctolagus cuniculus [Illingworth Brown 1966]
- MnCl2 (1 mM, complete inactivation); Phaseolus vulgaris [Nozaki 2001]
- N'-[imino(pyridin-2-yl)methyl]furan-2-carbohydrazide; Mycobacterium tuberculosis [Dkhar 2015]
- N-[2-chloro-5-(trifluoromethyl)phenyl]triimidodicarbonic diamide; Mycobacterium tuberculosis [Dkhar 2015]
- NaCl (concetration of 2-4 M NaCl); Rhodothermus marinus [Yoon 2008]
- Ni2+ (4.24% residual activity at 1 mM); Paenibacillus sp. SSG-1 [Xu 2016]
- Ni2+ (the wild type enzyme shows about 2% residual activity at 10 mM. The C-terminally truncated enzyme shows about 25% residual activity at 10 mM); Parageobacillus thermoglucosidasius [Ban 2020a]
- Pb2+ (26.26% residual activity at 1 mM); Paenibacillus sp. SSG-1 [Xu 2016]
- phenylmethylsulfonyl fluoride (70.88% residual activity at 1 mM); Paenibacillus sp. SSG-1 [Xu 2016]
- Urea (50% inhibition at 0.4 M, complete inhibition at 2 M. Up to 2 M, reversible inhibition); Oryctolagus cuniculus [Gibson 1971]
- Urea (92.02% residual activity at 1 mM); Paenibacillus sp. SSG-1 [Xu 2016]
- Zn2+ (0.8% residual activity at 1 mM); Paenibacillus sp. SSG-1 [Xu 2016]
- Zn2+ (1 mM slightly reduces the enzyme activity (by approximately 10%)); Rhodothermus marinus [Wang 2019]
- Zn2+ (enzymatic activity is abolished in the presence of Zn2+); Anaerobranca gottschalkii [Thiemann 2006]
- Zn2+ (the enzyme has about 35% residual activity at 5 mM Zn2+); Geobacillus mahadia [Mohtar 2016]
- Zn2+ (the wild type enzyme shows about 18% residual activity at 10 mM. The C-terminally truncated enzyme shows about 58% residual activity at 10 mM); Parageobacillus thermoglucosidasius [Ban 2020a]
- ZnCl2 (1 mM, complete inactivation); Phaseolus vulgaris [Nozaki 2001]

Enzyme: EC 2.4.1.18: 1,4-alpha-glucan branching enzyme.

References:
[Praznik 1992] Praznik, W.; Rammesmayer, G.; Spies, T. Characterization of the 1,4-alpha-D-glucan-branching 6-glycosyltransferase by in vitro synthesis of branched starch polysaccharides (1992), Carbohydr. Res., 227, 171-182.
[Baba 1982] Baba, T.; Arai, Y.; Ono, T.; Munakata, A.; Yamaguchi, H.; Itoh, T. Role of the recessive amylose-extender allele in starch biosynthesis of maize. Part II. Branching enzyme from amylomaize endosperms (1982), Carbohydr. Res., 107, 215-230.
[Boyer 1977] Boyer, C.; Preiss, J. Biosynthesis of bacterial glycogen. Purification and properties of the Escherichia coli b alpha-1,4-glucan: alpha-1,4-glucan 6-glycosyltansferase (1977), Biochemistry, 16, 3693-3699.
[Borovsky 1975b] Borovsky, D.; Smith, E.E.; Whelan, W.J. Purification and properties of potato 1,4-alpha-D-glucan:1,4-alpha-D-glucan 6-alpha-(1,4-alpha-glucano)-transferase. Evidence against a dual catalytic function in amylose-branching enzyme (1975), Eur. J. Biochem., 59, 615-625.
[Drummond 1972] Drummond, G.S.; Smith, E.E.; Whelan, W.J. Purification and properties of potato alpha-1,4-glucan. alpha-1,4-Glucan 6-glycosyltransferase (Q-enzyme) (1972), Eur. J. Biochem., 26, 168-176.
[Gibson 1971] Gibson, W.B.; Illingworth Brown, B.; Brown, D.H. Studies of glycogen branching enzyme. Preparation and properties of alpha-1,4-glucan- alpha-1,4-glucan 6-glycosyltransferase and its action on the characteristic polysaccharide of the liver of children with Type IV glycogen storage disease (1971), Biochemistry, 10, 4253-4262.
[Illingworth Brown 1966] Illingworth Brown, B.; Brown, D.H. alpha-1,4-Glucan:alpha-1,4-glucan 6-glycosyltransferase from mammalian muscle (1966), Methods Enzymol., 8, 395-403.
[Mizuno 2001] Mizuno, K.; Kobayashi, E.; Tachibana, M.; Kawasaki, T.; Fujimura, T.; Funane, K.; Kobayashi, M.; Baba, T. Characterization of an isoform of rice starch branching enzyme, RBE4, in developing seeds (2001), Plant Cell Physiol., 42, 349-357.
[Nozaki 2001] Nozaki, K.; Hamada, S.; Nakamori, T.; Ito, H.; Sagisaka, S.; Yoshida, H.; Takeda, Y.; Honma, M.; Matsui, H. Major isoforms of starch branching enzymes in premature seeds of kidney bean (Phaseolus vulgaris L.) (2001), Biosci. Biotechnol. Biochem., 65, 1141-1148.
[Vikso-Nielsen 1998] Vikso-Nielsen, A.; Blennow, A.; Nielsen, T.H.; Moller, B.L. Phosphorylated alpha(1->4)glucans as substrate for potato starch-branching enzyme I (1998), Plant Physiol., 117, 869-875.
[Morell 1997] Morell, M.K.; Blennow, A.; Kosar-Hashemi, B.; Samuel, M.S. Differential expression and properties of starch-branching enzyme isoforms in developing wheat endosperm (1997), Plant Physiol., 113, 201-208.
[Rydberg 2001] Rydberg, U.; Andersson, L.; Andersson, R.; Aman, P.; Larsson, H. Comparison of starch branching enzyme I and II from potato (2001), Eur. J. Biochem., 268, 6140-6145.
[Hamada 2001] Hamada, S.; Nozaki, K.; Ito, H.; Yoshimoto, Y.; Yoshida, H.; Hiraga, S.; Onodera, S.; Honma, M.; Takeda, Y.; Matsui, H. Two starch-branching-enzyme isoforms occur in different fractions of developing seeds of kidney bean (2001), Biochem. J., 359, 23-34.
[Mikkelsen 2001] Mikkelsen, R.; Binderup, K.; Preiss, J. Tyrosine residue 300 is important for activity and stability of branching enzyme from Escherichia coli (2001), Arch. Biochem. Biophys., 385, 372-377.
[Devillers 2003] Devillers, C.H.; Piper, M.E.; Ballicora, M.A.; Preiss, J. Characterization of the branching patterns of glycogen branching enzyme truncated on the N-terminus (2003), Arch. Biochem. Biophys., 418, 34-38.
[Ito 2004] Ito, H.; Hamada, S.; Isono, N.; Yoshizaki, T.; Ueno, H.; Yoshimoto, Y.; Takeda, Y.; Matsui, H. Functional characteristics of C-terminal regions of starch-branching enzymes from developing seeds of kidney bean (Phaseolus vulgaris L.) (2004), Plant Sci., 166, 1149-1158.
[Zhao 2004] Zhao, J.; Chen, H.; Davidson, T.; Kluz, T.; Zhang, Q.; Costa, M. Nickel-induced 1,4-alpha-glucan branching enzyme 1 up-regulation via the hypoxic signaling pathway (2004), Toxicol. Appl. Pharmacol., 196, 404-409.
[Thiemann 2006] Thiemann, V.; Saake, B.; Vollstedt, A.; Schaefer, T.; Puls, J.; Bertoldo, C.; Freudl, R.; Antranikian, G. Heterologous expression and characterization of a novel branching enzyme from the thermoalkaliphilic anaerobic bacterium Anaerobranca gottschalkii (2006), Appl. Microbiol. Biotechnol., 72, 60-71.
[Hamada 2007] Hamada, S.; Ito, H.; Ueno, H.; Takeda, Y.; Matsui, H. The N-terminal region of the starch-branching enzyme from Phaseolus vulgaris L. is essential for optimal catalysis and structural stability (2007), Phytochemistry, 68, 1367-1375.
[Garg 2007] Garg, S.K.; Alam, M.S.; Kishan, K.V.; Agrawal, P. Expression and characterization of alpha-(1,4)-glucan branching enzyme Rv1326c of Mycobacterium tuberculosis H37Rv (2007), Protein Expr. Purif., 51, 198-208.
[Lee 2008a] Lee, C.K.; Le, Q.T.; Kim, Y.H.; Shim, J.H.; Lee, S.J.; Park, J.H.; Lee, K.P.; Song, S.H.; Auh, J.H.; Lee, S.J.; Park, K.H. Enzymatic synthesis and properties of highly branched rice starch amylose and amylopectin cluster (2008), J. Agric. Food Chem., 56, 126-131.
[Kim 2008] Kim, E.; Ryu, S.; Bae, H.; Huong, N.; Lee, S. Biochemical characterisation of a glycogen branching enzyme from Streptococcus mutans: Enzymatic modification of starch (2008), Food Chem., 110, 979-984.
[Yoon 2008] Yoon, S.A.; Ryu, S.I.; Lee, S.B.; Moon, T.W. Purification and characterization of branching specificity of a novel extracellular amylolytic enzyme from marine hyperthermophilic Rhodothermus marinus (2008), J. Microbiol. Biotechnol., 18, 457-464.
[Van Der Vlist 2008] Van Der Vlist, J.; Reixach, M.; Van Der Maarel, M.; Dijkhuizen, L.; Schouten, A.; Loos, K. Synthesis of branched polyglucans by the tandem action of potato phosphorylase and deinococcus geothermalis glycogen branching enzyme (2008), Macromol. Rapid Commun., 29, 1293-1297.
[Dai 2010] Dai, Z. Activities of enzymes involved in starch synthesis in wheat grains differing in starch content (2010), Russ. J. Plant Physiol., 57, 74-78.
[Roussel 2012] Roussel, X.; Lancelon-Pin, C.; Vikso-Nielsen, A.; Rolland-Sabate, A.; Grimaud, F.; Potocki-Veronese, G.; Buleon, A.; Putaux, J.L.; DHulst, C. Characterization of substrate and product specificity of the purified recombinant glycogen branching enzyme of Rhodothermus obamensis (2012), Biochim. Biophys. Acta, 1830, 2167-2177.
[Pal 2010] Pal, K.; Kumar, S.; Sharma, S.; Garg, S.K.; Alam, M.S.; Xu, H.E.; Agrawal, P.; Swaminathan, K. Crystal structure of full-length Mycobacterium tuberculosis H37Rv glycogen branching enzyme: insights of N-terminal beta-sandwich in substrate specificity and enzymatic activity (2010), J. Biol. Chem., 285, 20897-20903.
[Santos 2011] Santos, C.; Tonoli, C.; Trindade, D.; Betzel, C.; Takata, H.; Kuriki, T.; Kanai, T.; Imanaka, T.; Arni, R.; Murakami, M. Structural basis for branching-enzyme activity of glycoside hydrolase family 57: Structure and stability studies of a novel branching enzyme from the hyperthermophilic archaeon Thermococcus kodakaraensis KOD1 (2011), Proteins, 79, 547-557.
[Mukerjea 2013] Mukerjea, R.; Gray, A.N.; Robyt, J.F. Significant increases in potato starch-synthase and starch-branching-enzyme activities by dilution with buffer containing dithiothreitol and polyvinyl alcohol 50 K (2013), Carbohydr. Res., 367, 25-28.
[Dkhar 2015] Dkhar, H.K.; Gopalsamy, A.; Loharch, S.; Kaur, A.; Bhutani, I.; Saminathan, K.; Bhagyaraj, E.; Chandra, V.; Swaminathan, K.; Agrawal, P.; Parkesh, R.; Gupta, P. Discovery of Mycobacterium tuberculosis alpha-1,4-glucan branching enzyme (GlgB) inhibitors by structure- and ligand-based virtual screening (2015), J. Biol. Chem., 290, 76-89.
[Nakamura 2014] Nakamura, Y.; Aihara, S.; Crofts, N.; Sawada, T.; Fujita, N. In vitro studies of enzymatic properties of starch synthases and interactions between starch synthase I and starch branching enzymes from rice (2014), Plant Sci., 224, 1-8.
[Wang 2015] Wang, X.; Ma, J.; Wang, C.; Zhang, L.; Wang, J.; Liu, Y.; Qi, P.; Wei, Y.; Zheng, Y.; Jiang, Q. Characterization of starch branching enzyme I (SBE I) gene in two Triticum monococcum accessions with different starch content (2015), Starch Staerke, 67, 663-672.
[Ban 2020a] Ban, X.; Li, C.; Zhang, Y.; Gu, Z.; Cheng, L.; Hong, Y.; Li, Z. Importance of C-terminal extension in thermophilic 1,4-alpha-glucan branching enzyme from Geobacillus thermoglucosidans STB02 (2020), Appl. Biochem. Biotechnol., 190, 1010-1022 .
[Li 2016] Li, W.; Li, C.; Gu, Z.; Qiu, Y.; Cheng, L.; Hong, Y.; Li, Z. Retrogradation behavior of corn starch treated with 1,4-alpha-glucan branching enzyme (2016), Food Chem., 203, 308-313 .
[Xu 2016] Xu, Q.; Cao, Y.; Ma, X.; Liu, L.; Wu, H.; Song, T.; Xu, H.; Qiao, D.; Cao, Y. Purification and characterization of a novel glycogen branching enzyme from Paenibacillus sp. SSG-1 and its application in wheat bread making (2016), Food Sci. Technol. Res., 22, 655-664 .
[Park 2019] Park, I.; Park, M.; Yoon, N.; Cha, J. Comparison of the structural properties and nutritional fraction of corn starch treated with thermophilic GH13 and GH57 alpha-glucan branching enzymes (2019), Foods, 8, 452 .
[Ban 2017] Ban, X.; Dhoble, A.S.; Li, C.; Zhang, Y.; Gu, Z.; Cheng, L.; Hong, Y.; Li, Z. Potassium and sodium ions enhance the activity and thermostability of 1,4-alpha-glucan branching enzyme from Geobacillus thermoglucosidasius in the presence of glycerol (2017), Int. J. Biol. Macromol., 102, 712-717 .
[Ban 2018] Ban, X.; Liu, Y.; Zhang, Y.; Gu, Z.; Li, C.; Cheng, L.; Hong, Y.; Dhoble, A.S.; Li, Z. Thermostabilization of a thermophilic 1,4-alpha-glucan branching enzyme through C-terminal truncation (2018), Int. J. Biol. Macromol., 107, 1510-1518 .
[Li 2019] Li, L.; Su, L.; Hu, F.; Chen, S.; Wu, J. Recombinant expression and characterization of the glycogen branching enzyme from Vibrio vulnificus and its application in starch modification (2019), Int. J. Biol. Macromol., 155, 987-994 .
[Liu 2017a] Liu, Y.; Li, C.; Gu, Z.; Xin, C.; Cheng, L.; Hong, Y.; Li, Z. Alanine 310 is important for the activity of 1,4-alpha-glucan branching enzyme from Geobacillus thermoglucosidans STB02 (2017), Int. J. Biol. Macromol., 97, 156-163 .
[Liu 2017b] Liu, Y.; Ban, X.; Li, C.; Gu, Z.; Cheng, L.; Hong, Y.; Li, Z. Met349 mutations enhance the activity of 1,4-alpha-glucan branching enzyme from Geobacillus thermoglucosidans STB02 (2017), J. Agric. Food Chem., 65, 5674-5680 .
[Mohtar 2016] Mohtar, N.S.; Abdul Rahman, M.B.; Raja Abd Rahman, R.N.; Leow, T.C.; Salleh, A.B.; Mat Isa, M.N. Expression and characterization of thermostable glycogen branching enzyme from Geobacillus mahadia Geo-05 (2016), PeerJ, 4, e2714 .
[Wang 2019] Wang, Z.; Xin, C.; Li, C.; Gu, Z.; Cheng, L.; Hong, Y.; Ban, X.; Li, Z. Expression and characterization of an extremely thermophilic 1,4-alpha-glucan branching enzyme from Rhodothermus obamensis STB05 (2019), Protein Expr. Purif., 164, 105478 .